Astroglial Serotonin Receptors as the Central Target of Classic Antidepressants
Astroglial Serotonin Receptors as the Central Target of Classic Antidepressants. Alexei Verkhratsky, et al. Adv Neurobiol. ;26:317-347. PMC9015684, F1

Schematic illustration of biphasic concentration-dependent regulation of Cav-1 gene expression and GSK-3β activity by fluoxetine in astrocytes. Fluoxetine is an agonist to serotonin 2B receptors (5-HT2BR). Acute treatment with fluoxetine at low concentrations (green arrows) stimulates Src which phosphorylates epidermal growth factor (EGF) receptors (EGFR) at Y845 residue and in turn activates phosphoinositide 3 kinase (PI3K)-AKT signaling pathway. The AKT phosphorylation by fluoxetine at low concentrations inhibits c-Fos gene expression and subsequently decreases caveolin-1 (Cav-1) gene expression (chronic effects) that in turn decreases membrane content of PTEN (phosphatase and tensin homolog), induces phosphorylation and stimulation of PI3K, and elevates glycogen synthase kinase 3 (GSK-3β) phosphorylation thus suppressing its activity. At higher concentrations, fluoxetine (red arrows) stimulates metalloproteinase (MMP) and induces shedding of growth factor which stimulates EGFR and activates mitogen-activated protein kinase (MAPK) extracellular signal-regulated kinases 1/2 (ERK1/2) signal pathway. The ERK1/2 phosphorylation by fluoxetine at high concentrations stimulates cFos gene expression and subsequently increases Cav-1 gene expression (chronic effects), which acts on PTEN/PI3K/AKT/GSK-3β in an inverse fashion. (From )

Candidate Homo sapiens genes, from OCR of the figure and alias matching: EGFR, SRC, PTEN, EGF
